Class: protein

Ligands:
1. BsAb (CD89-CD20) (antibody, binding, selective; pKd 8.5; human; PMID 29296544)
2. nebaprubart (antibody, binding, selective; pKd 9.1; human)

Target: Fc alpha receptor
Family: CD molecules; Immunoglobulin like domain containing proteins
Genes: human FCAR; rat Fcar